Pathway figure: Synthesis began with a straightforward sequence that produced 56 from 44 (), in turn available from glucose in 3 steps
Paper: The Chemical Synthesis of Tetrodoxin: An Ongoing Quest. Jaclyn Chau, et al. Mar Drugs. 2011;9(10):2046-2074. PMC3210618, SF12
Possible Homo sapiens genes, matched automatically to the figure's text: C1QA, C1QB, C1QC, C1R, C1S, ERCC8, CSH1, HSPA9, HGD, KLK15, ADCY1, ADCY2, ADCY3, ADCY4, ADCY5, ADCY6, ADCY7, ADCY8, ADCY9, ADCY10, BOC, BCL2L10

Caption: The synthesis began with a straightforward sequence that produced 56 from 44 (), in turn available from glucose in 3 steps. Material 56 was then elaborated to vinyl ether 61 (), which underwent Claisen rearrangement to furnish 62. A series of transformations then led to 66. The latter underwent stereoselective (7:1) epoxidation of the vinyl ether, enabling the creation of the correct configuration of α-benzoyloxy ketone 67. The subsequent hydration of the ethynyl segment was complicated by loss of the TBS group and consequent formation of hemiketal 68. Fortunately, 68 smoothly progressed to 69 () upon enol silylation of the methyl ketone (TBSOTf/iPr2NEt) and protection of the primary OH group (TBSCl/imidazole). The crucial aldol-dehydration step was performed in two stages. Reaction of 69 with TBAF induced selective release of the enol silyl ether and consequent aldol addition of the transient enolate to the highly electrophilic α,α′-dioxygenated ketone. Dehydration of the resultant aldol with Cl3CCOCl in pyridine delivered 70. The installation of the nitrogen functionality followed a somewhat circuitous pathway. This was dictated by the instability of the bis-allylic alcohol produced upon reduction of 70 and its protected variants. After much experimenation, it transpired that BOM-protected compound 71 is amenable to conversion into 73, which, in principle, could undergo an Overman imidate rearrangement as a means to introduce the requisite nitrogen substituent. Unfortunately, all attempts in that sense met with failure. Consequently, 73 was advanced to carbamate 75, which smoothly cyclized under basic conditions to furnish 76. The subsequent conversion of 76 into 79 proceeded uneventfully.
